a-galctotetrose (cpd28366) in ModelSEED biochemistry

MetaCyc a-galctotetrose

Formed in:
- H2O + Arabinogalactan <=> a-galctotetrose (rxn18003, EC 3.2.1.89)
- H2O + Plant-Arabinogalactans-I <=> a-galctotetrose (rxn40784, EC 3.2.1.89)